PHB2 (Homo sapiens): relations recorded in Comparative Toxicogenomics Database
Gene-to-gene relations here were derived automatically, often by joining two papers through a shared chemical. They need not mean that one gene acts on the other.

PHB2 has its state changed by ADIPOQ [PMID 18997820, 19081562]; AKR1C3 [PMID 18997820, 19010312, 20036328]; AQP7 [PMID 11972053, 32406909]; AQP9 [PMID 11972053, 19341753, 32406909]; AS3MT [PMID 28537708, 32406909]; BMP15 [PMID 18997820, 22366471]; BMP2 [PMID 18997820, 23313114]; BRCA1 [PMID 18997820]; CGA [PMID 18997820, 19501113, 20378682, 22451503]; CGB3 [PMID 8263139, 18191855, 18997820, 19368227, 20130263, 22429990 and 2 more]; CGB5 [PMID 8263139, 18191855, 18997820, 19368227, 20130263, 22429990 and 2 more]; CGB8 [PMID 8263139, 18191855, 18997820, 19368227, 20130263, 22429990 and 2 more]; COMT [PMID 15288375, 18997820]; CTSL [PMID 23968587, 32406909]; CYP19A1 [PMID 9435150, 16024248, 16030167, 16054388, 16569475, 18997820 and 4 more]; CYP1A1 [PMID 18997820, 31374317]; CYP2C19 [PMID 9714305, 18997820]; ESR1 [PMID 16061840, 18997820]; ESRRA [PMID 18997820, 20351196]; FGF8 [PMID 18997820]; FGF9 [PMID 18997820, 22798350]; FSHB [PMID 8263139, 17028438, 18535249, 18997820, 19081562, 19501113 and 12 more]; GDF9 [PMID 18997820, 22366471]; GSTO1 [PMID 16930657, 32406909]; HSD17B1 [PMID 16054388, 18855374, 18997820].
PHB2 has its state changed by HSD17B12 [PMID 16166196, 17280614, 17641292, 18997820]; HSD17B2 [PMID 16054388, 18997820]; HSD17B4 [PMID 16054388, 18997820]; HSD17B7 [PMID 16054388, 18997820]; IGF1 [PMID 17656051, 18997820, 19081562, 21239528, 21315524, 22798350 and 2 more]; IGF2 [PMID 18997820, 24055520]; LHB [PMID 8263139, 18997820, 19394185, 23433069]; NAMPT [PMID 18997820, 23315983]; PNP [PMID 12928150, 19248796, 32406909]; PRL [PMID 2943108, 12650681, 18997820]; SLCO1B1 [PMID 16479312, 32406909]; SULT1E1 [PMID 18997820]; TGFB1 [PMID 18635743, 18997820]; TNF [PMID 16030167, 18997820].
PHB2 is affected by 17beta-estradiol [PMID 18997820, 31646340]; 4,4'-sulfonyldiphenol [PMID 34186270]; Bisphenol B [PMID 34186270]; FR900359 [PMID 37730182]; N-methyl-4-phenylpyridinium [PMID 24675778]; acetylsalicylic acid [PMID 15928584]; acrolein [PMID 32699268]; aflatoxin B1 [PMID 27153756]; alpha-pinene [PMID 32699268]; arsenite(3-) [PMID 31646340, 32406909]; benzo[a]pyrene [PMID 27901495, 33278487]; bisphenol A [PMID 29275510, 34186270]; bisphenol F [PMID 34186270]; butan-1-ol [PMID 29432896]; cadmium atom [PMID 31646340]; capsaicin; copper(II) oxide [PMID 25470785]; fulvestrant [PMID 31646340]; ivermectin [PMID 32959892]; lead(0) [PMID 28903495]; ozone [PMID 32699268]; paracetamol [PMID 25704631, 26690555, 29067470]; tamoxifen [PMID 18997820]; volatile organic compound [PMID 32699268].
PHB2 is in a complex with ESR1; G3BP1.